SynGO synapse annotation of Sptbn2
GO-CAM causal activity model. Organism: Mus musculus.
Rationale: Authors show that SPTBN2; betaIII spectrin is a protein that is localized in the spine neck. Perturbation of SPTBN2; betaIII spectrin results in problems with spine formation (accumulation of postsynaptic marker proteins). Presynaptic components appear to assemble fine. Together I interpreted this as that SPTBN2; betaIII spectrin is a structural component of the postsynapse that via this function influences the organization of synapses and synaptic transmission.. Experimental description: Figure legend: "C, Immunogold EM of III spectrin staining in thin sections of mouse brain. "
Gene products: Sptbn2

Annotated activities:
1. structural constituent of postsynapse, enabled by Sptbn2 [PMID 28576936]
   occurs in: glutamatergic synapse (part of hippocampal formation) [PMID 28576936]